Organism: Sarocladium sp. 'schorii'
Specific function: MFS-type transporter; part of the gene cluster that mediates the biosynthesis of xenovulene A, an unusual meroterpenoid that has potent inhibitory effects on the human gamma-aminobutyrate A (GABAA) benzodiazepine receptor.
Domains: MFS_1 (PF07690)

Associated metabolites
Benzodiazepine

Gene Ontology
Cellular component: integral to membrane
Molecular function: transmembrane transporter activity

References
PMID 17912413, PMID 29773797, PMID 9262310, PMID 20552126

Protein: MFS-type transporter asR1 (gene ASR1, UniProt A0A2U8U2M7, HMDBP12640); also called Xenovulene A biosynthesis cluster protein R1